Organism: Pseudomonas aeruginosa PAO1
Location: Cytoplasmic Membrane
General function: response to antibiotic, transmembrane transport
Specific function: drug transmembrane transporter activity

Gene Ontology:
Component: membrane
Function: drug transmembrane transporter activity
Process: response to antibiotic; transmembrane transport

Protein: Resistance-Nodulation-Cell Division (RND) multidrug efflux membrane fusion protein MexE precursor RND multidrug efflux membrane fusion protein MexE precursor (mexE, PA2493)